Regulator: PTTG1 (PTTG1 regulator of sister chromatid separation, securin)
Organism: Homo sapiens
Source: CollecTRI2
Regulator class: candidate transcription cofactor
Content: signed links from curated resources and from text mining of abstracts (ExTRI2); counts in brackets are statements of an increase or a decrease

Activated targets (57):
- ECT2 (epithelial cell transforming 2): ExTRI2; PMID 22805307
- VIM (vimentin): ExTRI2; PMID 21839581
- PCNA (proliferating cell nuclear antigen): ExTRI2; PMID 31385458
- CCNB2 (cyclin B2): ExTRI2; PMID 32272902, 26445238
- TGFA (transforming growth factor alpha): ExTRI2; PMID 23867215
- MMP2 (matrix metallopeptidase 2): ExTRI2 (10 up, 1 down); PMID 38069214, 29511595, 35050550, 36230799, 24879625, 33430117, 25816405, 26900962 and 4 more
- PTTG1 (PTTG1 regulator of sister chromatid separation, securin): Pavlidis2021 (0 up, 2 down); PMID 22209758
- TIMP1 (TIMP metallopeptidase inhibitor 1): ExTRI2; PMID 35050550
- IGF1 (insulin like growth factor 1): ExTRI2; PMID 23867215
- CD34 (CD34 molecule): ExTRI2; PMID 16820881
- DEPDC1 (DEP domain containing 1): ExTRI2 (2 up, 0 down); PMID 26445238
- KDR (kinase insert domain receptor): ExTRI2, TRRUST (4 up, 0 down); PMID 16926250, 12213878
- CXCL10 (C-X-C motif chemokine ligand 10): ExTRI2; PMID 29649138
- CDK1 (cyclin dependent kinase 1): ExTRI2, TRRUST (3 up, 0 down); PMID 22475756, 26445238
- ID3 (inhibitor of DNA binding 3): ExTRI2, TRRUST (4 up, 0 down); PMID 16926250, 16394085
- GLI1 (GLI family zinc finger 1): ExTRI2 (2 up, 0 down); PMID 29190924
- MMP9 (matrix metallopeptidase 9): ExTRI2 (4 up, 1 down); PMID 25567598, 29371923, 26900962, 33250768, 24377512
- SLC2A1 (solute carrier family 2 member 1): ExTRI2; PMID 26516926
- ATM (ATM serine/threonine kinase): ExTRI2; PMID 18981426
- CCNB1 (cyclin B1): ExTRI2, TRRUST (4 up, 0 down); PMID 22475756, 26445238
- PKM (pyruvate kinase M1/2): ExTRI2; PMID 26516926
- LDHA (lactate dehydrogenase A): ExTRI2; PMID 26516926
- ADD3 (adducin 3): ExTRI2; PMID 24868910
- CXADR (CXADR cell adhesion molecule): ExTRI2 (3 up, 0 down); PMID 37243239
- MMP13 (matrix metallopeptidase 13): ExTRI2 (2 up, 0 down); PMID 29511595, 26201898
- POMC (proopiomelanocortin): ExTRI2 (2 up, 1 down); PMID 28919782, 26497760
- PXN (paxillin): ExTRI2; PMID 22081074
- DLK1 (delta like non-canonical Notch ligand 1): ExTRI2 (4 up, 0 down); PMID 35050550, 29511595, 19477929, 35805898
- IGKV4-1 (immunoglobulin kappa variable 4-1): ExTRI2; PMID 22081074
- TNF (tumor necrosis factor): ExTRI2 (4 up, 0 down); PMID 23677169, 29649138, 25936962
- EGF (epidermal growth factor): ExTRI2 (2 up, 0 down); PMID 23867215
- MYC (MYC proto-oncogene, bHLH transcription factor): ExTRI2, TRRUST (16 up, 0 down); PMID 22475756, 11115508, 31385458, 26516926, 11414475, 11757818, 15242522, 28342098 and 3 more
- AKT1 (AKT serine/threonine kinase 1): ExTRI2 (3 up, 1 down); PMID 22511756, 23671127, 25567598, 25874498
- CCND3 (cyclin D3): ExTRI2 (3 up, 0 down); PMID 19433493, 17353909, 29989583
- TWIST1 (twist family bHLH transcription factor 1): ExTRI2; PMID 21839581
- CXCL8 (C-X-C motif chemokine ligand 8): ExTRI2; PMID 15649325, 29989583
- PDGFRB (platelet derived growth factor receptor beta): ExTRI2; PMID 35050550
- RAC1 (Rac family small GTPase 1): ExTRI2, TRRUST (2 up, 0 down); PMID 22081074
- LGALS1 (galectin 1): ExTRI2, TRRUST, SIGNOR (6 up, 0 down); PMID 19351864
- SOX2 (SRY-box transcription factor 2): ExTRI2 (2 up, 0 down); PMID 29511595, 22511756
- SNAI1 (snail family transcriptional repressor 1): ExTRI2 (2 up, 0 down); PMID 22511756, 21839581
- PTK2 (protein tyrosine kinase 2): ExTRI2; PMID 22081074
- TP63 (tumor protein p63): ExTRI2; PMID 29649138
- S100A4 (S100 calcium binding protein A4): ExTRI2, TRRUST, SIGNOR (5 up, 0 down); PMID 19351864
- VEGFA (vascular endothelial growth factor A): ExTRI2, TRRUST (16 up, 0 down); PMID 12213878, 16926250, 16394085, 15769981, 15649325, 29649138, 29989583, 37020362 and 2 more
- AURKA (aurora kinase A): ExTRI2; PMID 26445238
- CLU (clusterin): ExTRI2 (2 up, 0 down); PMID 23051594
- FGFR1 (fibroblast growth factor receptor 1): ExTRI2; PMID 29649138
- BIRC5 (baculoviral IAP repeat containing 5): ExTRI2 (2 up, 0 down); PMID 26445238
- CDC42 (cell division cycle 42): ExTRI2, TRRUST (2 up, 0 down); PMID 22081074
- PTTG1IP (PTTG1 interacting protein): ExTRI2, TRRUST (3 up, 0 down); PMID 15886233, 20883601
- DOCK1 (dedicator of cytokinesis 1): ExTRI2, TRRUST (2 up, 0 down); PMID 22081074
- BSG (basigin (Ok blood group)): ExTRI2 (4 up, 0 down); PMID 27186413, 32368402, 32775012
- ASNS (asparagine synthetase (glutamine-hydrolyzing)): ExTRI2; PMID 37159932
- FGF2 (fibroblast growth factor 2): ExTRI2, TRRUST (19 up, 0 down); PMID 12213878, 16394085, 19433493, 16628605, 12958169, 16809406, 15769981, 26578364 and 14 more
- CD44 (CD44 molecule (IN blood group)): ExTRI2; PMID 22511756
- BAX (BCL2 associated X, apoptosis regulator): ExTRI2 (4 up, 1 down); PMID 15242522, 21099350, 18426563

Repressed targets (35):
- BCL2 (BCL2 apoptosis regulator): ExTRI2 (0 up, 2 down); PMID 17975001, 29649138
- CASP3 (caspase 3): ExTRI2; PMID 21099350
- CCNC (cyclin C): ExTRI2; PMID 17450531
- CCND1 (cyclin D1): ExTRI2 (1 up, 2 down); PMID 25816405, 17975001, 34732665
- CDH1 (cadherin 1): ExTRI2 (1 up, 4 down); PMID 36230799, 38069214, 25567598, 21839581
- CDKN1A (cyclin dependent kinase inhibitor 1A): ExTRI2 (5 up, 13 down); PMID 19433493, 21099350, 14709851, 19213844, 21858218, 16628636, 18981426, 15919720 and 3 more
- CDKN2D (cyclin dependent kinase inhibitor 2D): ExTRI2; PMID 17975001
- CHEK2 (checkpoint kinase 2): ExTRI2; PMID 35768832
- DKK1 (dickkopf Wnt signaling pathway inhibitor 1): ExTRI2; PMID 26264222
- ESPL1 (extra spindle pole bodies like 1, separase): ExTRI2 (8 up, 27 down); PMID 12194817, 24525869, 21494564, 21926165, 34290405, 18639540, 20452981, 38203427 and 29 more
- GLB1 (galactosidase beta 1): ExTRI2; PMID 17975001
- ITGA4 (integrin subunit alpha 4): ExTRI2; PMID 26900962
- ITGA5 (integrin subunit alpha 5): ExTRI2; PMID 26900962
- ITGB1 (integrin subunit beta 1): ExTRI2; PMID 26900962
- KISS1 (KiSS-1 metastasis suppressor): ExTRI2; PMID 21672609
- KLF6 (KLF transcription factor 6): ExTRI2; PMID 20116377
- MCL1 (MCL1 apoptosis regulator, BCL2 family member): ExTRI2; PMID 29649138
- MIR3666 (microRNA 3666): ExTRI2; PMID 26383522
- NFYB (nuclear transcription factor Y subunit beta): ExTRI2; PMID 32163388
- OCIAD2 (OCIA domain containing 2): ExTRI2; PMID 35768832
- PCNT (pericentrin): ExTRI2; PMID 38203427
- PRL (prolactin): ExTRI2 (2 up, 2 down); PMID 12554778
- RAD21 (RAD21 cohesin complex component): ExTRI2; PMID 38203427
- RHOA (ras homolog family member A): ExTRI2, TRRUST (2 up, 1 down); PMID 22081074, 26900962
- SESN2 (sestrin 2): ExTRI2; PMID 17450531
- SLC5A5 (solute carrier family 5 member 5): ExTRI2 (0 up, 6 down); PMID 17297475, 22522436
- SMAD3 (SMAD family member 3): ExTRI2 (0 up, 4 down); PMID 24627133, 25816405
- SPTBN1 (spectrin beta, non-erythrocytic 1): ExTRI2; PMID 38069214
- TGFB1 (transforming growth factor beta 1): ExTRI2 (1 up, 1 down); PMID 21839581, 25816405
- THBS1 (thrombospondin 1): ExTRI2 (0 up, 2 down); PMID 16394085
- TIMP2 (TIMP metallopeptidase inhibitor 2): ExTRI2, TRRUST (1 up, 1 down); PMID 19351864, 35050550
- TP53 (tumor protein p53): ExTRI2 (4 up, 6 down); PMID 15242522, 26710612, 21099350, 26320179, 19433493, 17045763, 11414475, 24238056 and 2 more
- UBE2L3 (ubiquitin conjugating enzyme E2 L3): ExTRI2; PMID 35768832
- ZEB1 (zinc finger E-box binding homeobox 1): ExTRI2 (1 up, 1 down); PMID 26383522, 36230799
- ZNF367 (zinc finger protein 367): ExTRI2; PMID 35768832

Targets with no sign in the literature, given a positive sign by the database's default rules (19):
- ARHGAP1 (Rho GTPase activating protein 1): ExTRI2; PMID 18451147
- BUB1B (BUB1 mitotic checkpoint serine/threonine kinase B): ExTRI2; PMID 19117984
- CCNA2 (cyclin A2): ExTRI2; PMID 32272902
- DCTN6 (dynactin subunit 6): ExTRI2; PMID 26824458
- ERH (ERH mRNA splicing and mitosis factor): ExTRI2; PMID 33552118
- FGF22 (fibroblast growth factor 22): ExTRI2; PMID 30803369
- IKBKB (inhibitor of nuclear factor kappa B kinase subunit beta): ExTRI2; PMID 33552118
- MIR494 (microRNA 494): ExTRI2; PMID 25877755
- MMP14 (matrix metallopeptidase 14): ExTRI2; PMID 26097538
- PRKDC (protein kinase, DNA-activated, catalytic subunit): ExTRI2; PMID 11238996
- PTTG3P (pituitary tumor-transforming 3, pseudogene): ExTRI2; PMID 30853662
- RHOG (ras homolog family member G): ExTRI2; PMID 18451147
- RRAS (RAS related): ExTRI2; PMID 18451147
- SLC25A17 (solute carrier family 25 member 17): ExTRI2; PMID 33552118
- SNAI2 (snail family transcriptional repressor 2): ExTRI2; PMID 21839581
- SPP1 (secreted phosphoprotein 1): ExTRI2; PMID 34400144
- SPTAN1 (spectrin alpha, non-erythrocytic 1): ExTRI2; PMID 33552118
- TAGLN (transgelin): ExTRI2; PMID 34400144
- UBA1 (ubiquitin like modifier activating enzyme 1): ExTRI2; PMID 18570652
